DVL1
Type: protein
Organism: Homo sapiens
Identifier: O14640
Protein name: Segment polarity protein dishevelled homolog DVL-1

Targets:
DVL1 up-regulates the activity of PLCB1. PMID 19279717
DVL1 up-regulates the activity of RAC1 (indirect). PMID 23151663
DVL1 up-regulates RND1 (indirect). PMID 23151663
DVL1 up-regulates the activity of CTNNB1 by binding. PMID 15735151
DVL1 up-regulates the activity of DAAM1 by binding. PMID 19365405
DVL1 up-regulates JUN by binding. PMID 18347071
DVL1 up-regulates the activity of LRP6 by binding. PMID 17569865
DVL1 up-regulates the activity of RAC1 by binding. PMID 19365405
DVL1 up-regulates the activity of RHOA by binding. PMID 27571105
DVL1 down-regulates the activity of APC by binding. PMID 10330181
DVL1 down-regulates the activity of AXIN1 by binding; target in GSK3B/Axin/APC. PMID 10196136
DVL1 down-regulates the activity of GSK3B by binding; target in GSK3B/Axin/APC. PMID 20837657
DVL1 down-regulates the activity of GSK3B/Axin/APC (complex) by binding. PMID 20837657, PMID 10196136